Organism: multiple species (generic pathway)

Steps (the source gives no order; links and order are inferred where one step's product is used by another):

Reaction 1: Heterodimer association
Inputs: Acetyl CoA + Acetoacetyl CoA + H2O
Outputs: CoA-SH + 3-hydroxy-3-methyl-glutaryl CoA
Catalyst: Hydroxymethyl glutaryl CoA synthase
Where:
  Hydroxymethyl glutaryl CoA synthase: family of Homo sapiens HMGCS1; Anopheles gambiae 1276514; Bos taurus HMGCS1; Drosophila melanogaster Hmgs; Gallus gallus HMGCS1; Macaca mulatta HMGCS1; Monodelphis domestica HMGCS1; Mus musculus Hmgcs1; Rattus norvegicus Hmgcs1
Next: step 2

Reaction 2: State transition
Inputs: 2NADPH + H + 3-hydroxy-3-methyl-glutaryl CoA
Outputs: 2NADP + CoA-SH + Mevalonate
Catalyst: Hydroxymethyl glutaryl CoA reductase
Where:
  Hydroxymethyl glutaryl CoA reductase: family of Homo sapiens HMGCR; Bos taurus HMGCR; Canis lupus familiaris HMGCR; Dictyostelium discoideum hmgB, hmgA; Dictyostelium purpureum DICPUDRAFT_149815; Macaca mulatta HMGCR; Monodelphis domestica F6V051; Mus musculus Hmgcr; Pan troglodytes HMGCR; Rattus norvegicus Hmgcr
Next: step 3

Reaction 3: State transition
Inputs: Mevalonate + Mg++ + ATP
Outputs: ADP + Mevalonate-5-phosphate
Catalyst: Mevalonate kinase
Where:
  Mevalonate kinase: family of Homo sapiens MVK; Macaca mulatta MVK; Mus musculus Mvk; Pan troglodytes MVK
Next: step 4

Reaction 4: State transition
Inputs: Mevalonate-5-phosphate + Mg++ + ATP
Outputs: Mevalonate-5-pyrophosphate + ADP
Catalyst: Phosphomevalonate kinase
Where:
  Phosphomevalonate kinase: family of Homo sapiens PMVK; Drosophila melanogaster Pmvk; Mus musculus Pmvk; Pan troglodytes PMVK; Rattus norvegicus Pmvk
Next: step 5

Reaction 5: State transition
Inputs: Mevalonate-5-pyrophosphate + Mg++ + ATP
Outputs: ADP + delta3-isopentenyl pyrophosphate
Catalyst: Diphosphomevalonate decarboxylase
Where:
  Diphosphomevalonate decarboxylase: family of Homo sapiens MVD; Anopheles gambiae 1281561; Arabidopsis thaliana MVD1, MVD2; Caenorhabditis elegans Y48B6A.13; Drosophila melanogaster Mvd; Macaca mulatta MVD; Mus musculus Mvd; Pan troglodytes MVD; Rattus norvegicus Mvd; Saccharomyces cerevisiae S288C MVD1; Schizosaccharomyces pombe 972h- mvd1
Next: step 7, step 6, step 8

Reaction 6: State transition
Inputs: delta3-isopentenyl pyrophosphate + Mg++
Outputs: Dimethylallyl pyrophosphate
Catalyst: Isopentenyl diphosphate delta-isomerase
Where:
  Isopentenyl diphosphate delta-isomerase: family of Homo sapiens IDI2; Mus musculus Idi1, Idi2; Rattus norvegicus Idi1
Next: step 7

Reaction 7: State transition
Inputs: Dimethylallyl pyrophosphate + delta3-isopentenyl pyrophosphate
Outputs: Geranyl pyrophosphate + PPi
Catalyst: Dimethylallyl trans-transferase
Where:
  Dimethylallyl trans-transferase: family of Homo sapiens GGPS1, PDSS1; Macaca mulatta GGPS1, PDSS1; Mus musculus Ggps1; Pan troglodytes GGPS1, PDSS1; Rattus norvegicus Ggps1
Next: step 8

Reaction 8: State transition
Inputs: delta3-isopentenyl pyrophosphate + Geranyl pyrophosphate
Outputs: Farsenyl pyrophosphate + PPi
Catalyst: Geranyl trans-transferase
Where:
  Geranyl trans-transferase: family of Homo sapiens FDPS; Anopheles gambiae 1269998; Caenorhabditis briggsae A0AAE9DWR9; Caenorhabditis elegans fdps-1; Dictyostelium discoideum fps; Drosophila melanogaster Fpps; Mus musculus Fdps; Neurospora crassa OR74A fpp; Oryza sativa Japonica Group A0A0P0V766; Pan troglodytes FDPS; Saccharomyces cerevisiae S288C ERG20; Schizosaccharomyces pombe 972h- spo9, fps1
Next: step 9

Reaction 9: State transition
Inputs: NADPH + H+ + Farsenyl pyrophosphate
Outputs: NADP+ + Squalene
Catalyst: Farnesyl-diphosphate farnesyltransferase
Where:
  Farnesyl-diphosphate farnesyltransferase: family of Homo sapiens FDFT1; Arabidopsis thaliana SQS2, SQS1; Leishmania major LMJF_31_2940; Mus musculus Fdft1; Mycosarcoma maydis ERG9; Oryza sativa Japonica Group A0A0P0W4H9; Rattus norvegicus Fdft1; Saccharomyces cerevisiae S288C ERG9; Schizosaccharomyces pombe 972h- erg9; Yarrowia lipolytica CLIB122 SQS1
Next: step 10

Reaction 10: State transition
Inputs: NADPH + H+ O2 + Squalene
Outputs: Squalene 2,3 epoxide + NADP + H2O
Catalyst: Squalene monooxygenas
Where:
  Squalene monooxygenas: family of Homo sapiens SQLE; Arabidopsis thaliana SQE3, SQE1, SQE5, SQE6, SQE2; Candida albicans SC5314 ERG1; Leishmania major LMJF_13_1620; Macaca mulatta SQLE; Mus musculus Sqle; Pan troglodytes SQLE; Rattus norvegicus Sqle; Saccharomyces cerevisiae S288C ERG1; Schizosaccharomyces pombe 972h- erg1
Next: step 11

Reaction 11: State transition
Inputs: Squalene 2,3 epoxide
Outputs: Lanosterol
Catalyst: Anosterol synthase
Where:
  Anosterol synthase: family of Homo sapiens LSS; Candida albicans SC5314 ERG7; Macaca mulatta LSS; Mus musculus Lss; Neurospora crassa OR74A NCU01119; Pan troglodytes LSS; Rattus norvegicus Lss; Saccharomyces cerevisiae S288C ERG7; Schizosaccharomyces pombe 972h- erg7
Next: step 12

Reaction 12: Known transition omitted
Inputs: Lanosterol
Outputs: Cholesterol

Participating genes (12): FDFT1, FDPS, GGPS1, HMGCR, HMGCS1, IDI2, LSS, MVD, MVK, PDSS1, PMVK, SQLE

Pathway: Cholesterol biosynthesis
PANTHER Pathway P00014

This pathway illustrates the events of cholesterol biosynthesis from acetyl CoA to lanosterol. There are an additional nine steps from lanosterol to cholesterol, which are not included here at this time.;
Medline=1390320
Medline=3524618